ZDHHC9: pathway-derived functional interactions
Reactome functional interaction network. Organism: Homo sapiens.

- ZDHHC9 acts on [catalysis] HRAS, KRAS, NRAS.
- ZDHHC9 is functionally linked, without direction, to [same complex] GOLGA7.